Oleoylethanolamide (OEA) signaling as a biosensor for dietary fat
A fatty gut feeling. Daniele Piomelli. Trends Endocrinol Metab. ;24(7):332-341. PMC3778443, F3

Oleoylethanolamide (OEA) signaling as a biosensor for dietary fat. According to the model shown in this figure, fat digestion in the small-intestinal lumen releases free oleic acid, which is internalized by the enterocytes and funneled either toward the formation of chylomicrons, or toward the production of OEA through the NAT/NAPE-PLD pathway (see ). The latter process requires CD36, but the exact roles of this cell-membrane protein are unclear. In addition to enabling oleic acid transport, CD36 might regulate the activities of NAPE-PLD and fatty acid amide hydrolase (FAAH), possibly by recruiting intracellular signal transduction pathways (symbolized by the arrows). Newly formed OEA binds to PPAR-α, which activates sensory fibers of the vagus nerve through an as-yet undefined mechanism, leading to the enhancement of satiety.

Candidate Homo sapiens genes, from OCR of the figure and alias matching: CD36, FAT1, BRD2, PPARA, NAPEPLD, FAAH, FA2H
